Pathway figure: The gene or protein expression of GLUT1, HK1, PGM1, UGP2, GALT, GALE, SLC35A2, LALBA, and B4GALT1 on the lactose synthesis pathway throughout lactation
Paper: GLUT1 and lactose synthetase are critical genes for lactose synthesis in lactating sows. Yinzhi Zhang, et al. Nutr Metab (Lond). 2018;15:40. PMC6001073, F5
Text mining of the figure suggests these Homo sapiens genes: LALBA, UGP2, GALE, GALT, GAL, SLC35A2, B4GALT1

Caption: The gene or protein expression of GLUT1, HK1, PGM1, UGP2, GALT, GALE, SLC35A2, LALBA, and B4GALT1 on the lactose synthesis pathway throughout lactation. The mRNA or protein expressions of GLUT1, HK1, PGM1, UGP2, SLC35A2, LALBA, and B4GALT1 were upregulated (P < 0.05). The mRNA expression of GALE did not change, and the mRNA expression of GALT was downregulated
